ZNF678
Organism: Homo sapiens
Identifier: Q5SXM1
Protein name: Zinc finger protein 678

Regulation collected from pathway and interaction resources:
TRIM28 (Transcription intermediary factor 1-beta) regulates transcription of ZNF678 [PAZAR; PMID 17542650]

Intercellular roles and location: intracellular